Eukaryotic translation initiation factor 4E-binding protein with Phosphorylation (Eukaryotic translation initiation factor 4E-binding protein 1, EIF4EBP1, UniProt Q13541)

Organism: Homo sapiens
Cofactors: Phosphate

Reactions it takes part in:
Eukaryotic translation initiation factor 4E-binding protein => Eukaryotic translation initiation factor 4E-binding protein with Phosphorylation; catalysed by Serine/threonine-protein kinase mTOR
Eukaryotic translation initiation factor 4E-binding protein with Phosphorylation => EIF4EBP1+EIF4E
EIF4EBP1+EIF4E => Eukaryotic translation initiation factor 4E-binding protein with Phosphorylation